Ly6a (MGI:MGI:107527)
GO-CAM causal activity model. Organism: Mus musculus.

Annotated activities:
- Ly6a acts causally upstream of or within response to bacterium [expression pattern: PMID 23012479]
Other statements:
- Ly6a (located in external side of plasma membrane (part of hematopoietic stem cell)) [direct assay: PMID 20660734]
- Ly6a (located in external side of plasma membrane (part of stem cell)) [direct assay: PMID 18971422]
- Ly6a (located in external side of plasma membrane) [direct assay: PMID 21708977]
- Ly6a (located in intracellular anatomical structure (part of limb; part of muscle cell)) [direct assay: PMID 11146504]